Ortholog: dTDP-L-rhamnose 4-epimerase
KEGG ortholog K17947
Symbol: wbiB
EC: 5.1.3.25

## Reactions catalysed
* dTDP-6-deoxy-beta-L-talose <=> dTDP-L-rhamnose (R10279)

## Pathways
* Polyketide sugar unit biosynthesis (map00523)
* Biosynthesis of secondary metabolites (map01110)
* Biosynthesis of nucleotide sugars (map01250)

## Functional classification
* Enzymes > 5. Isomerases > 5.1  Racemases and epimerases > 5.1.3  Acting on carbohydrates and derivatives > 5.1.3.25  dTDP-L-rhamnose 4-epimerase

## Genes in model organisms
* Mycobacterium tuberculosis H37Rv: galE3

## Cross-references
* COG: COG0451

## References
* Yoo HG et al. A new route to dTDP-6-deoxy-l-talose and dTDP-L-rhamnose: dTDP-L-rhamnose 4-epimerase in Burkholderia thailandensis. Bioorg Med Chem Lett 21:3914-7 (2011) doi:10.1016/j.bmcl.2011.05.030
